Protein: Irf3 (interferon regulatory factor 3)
Organism: Mus musculus
Source: PhosphoSitePlus regulatory sites
Protein type: DNA-binding; Transcription factor
UniProt: P70671

Modified sites with a known effect (6):
- S97 phosphorylation: LRLAADNsKDPYDPH | domain IRF | function: intracellular localization | note: dephosphorylated S97 promoted nuclear import | PMID 26692175
- K152 sumoylation: GLILGPLkDEGSSDL | process: transcription, inhibited | PMID 18635538
- K359 acetylation: VKRLVMVkVVPTCLK | function: intracellular localization | process: transcription, inhibited | note: KAT8 impaired recruitment of IRF3 to Ifn gene promoters | PMID 30842237
- S378 phosphorylation: MAREGGAsSLKTVDL | process: transcription, induced; signaling pathway regulation | PMID 33710283; 33976210; 35082159
- S379 phosphorylation: AREGGASsLKTVDLH | function: molecular association, regulation; protein conformation | protein binding: IRF3 (induced); CBP (induced) | PMID 32826280
- S388 phosphorylation: KTVDLHIsNSQPISL | function: intracellular localization; enzymatic activity, induced | process: transcription, induced; signaling pathway regulation | note: MITA/STING pathway | PMID 24270516; 33941660; 34161773; 34433039; 34969857; 35320000; 36252040
